NrdR regulon
Comamonas testosteroni KF-1, RegPrecise 3

Biological process: Deoxyribonucleotide biosynthesis
Effector: Deoxyribonucleotides
Regulator family: NrdR
Regulator locus tag: CtesDRAFT_0748
Regulog: NrdR - Comamonadaceae
Regulator type: Transcription factor
Regulation mode: repressor
Size: 2 genes in 1 operons
Method: comparative genomics reconstruction; positions are relative to the first gene's start codon

Regulated operons:
- nrdA-nrdB. Sites: ACACTACCGGTAGTGT at -169 (score 5.6); ACCCCATATCTAGTGT at -138 (score 5.2). Genes: nrdA (CtesDRAFT_3006): Ribonucleotide reductase of class Ia (aerobic), alpha subunit (EC 1.17.4.1); nrdB (CtesDRAFT_3007): Ribonucleotide reductase of class Ia (aerobic), beta subunit (EC 1.17.4.1).
